Pathway figure: Hallmarks of diverse categories of Wnt/Beta-catenin targeted agents in cancer
Paper: Targeting the Wnt/β-catenin signaling pathway in cancer. Ya Zhang, et al. J Hematol Oncol. 2020;13:165. PMC7716495, Fig. 2
Possible Homo sapiens genes, matched automatically to the figure's text: DKK1, LRP5, PORCN

Caption: Hallmarks of diverse categories of Wnt/β-catenin targeted agents in cancer
